Pathway: S-adenosyl-L-methionine biosynthesis
Organism: Polaromonas naphthalenivorans (strain CJ2)

Class: Amino-acid biosynthesis

Sub-pathway: S-adenosyl-L-methionine from L-methionine
Step 1 of 1: S-adenosylmethionine synthase, gene metK (Pnap_0660), UniProt A1VK01, EC 2.5.1.6
  L-methionine + ATP + H2O = S-adenosyl-L-methionine + phosphate + diphosphate [RHEA:21080]
  Cofactors: Mg(2+), K(+)
  Location: Cytoplasm
  Evidence for the pathway: by sequence model
